A KEGG organism pathway
Organism: Homo sapiens (human) (Eukaryotes > Animals > Mammals > Primates)

[Reaction sequence 1]
(1) D-Mannose => D-Mannose 6-phosphate. ATP + D-Mannose <=> ADP + D-Mannose 6-phosphate (R01326, EC 2.7.1.1). Catalysed by hexokinase: HK1 (3098), HK2 (3099), HK3 (3101), HKDC1 (80201).
(2) D-Mannose 6-phosphate <=> D-Mannose 1-phosphate (R01818, EC 5.4.2.8). Catalysed by phosphomannomutase: PMM1 (5372), PMM2 (5373).
(3) D-Mannose 1-phosphate => GDP-mannose. GTP + D-Mannose 1-phosphate <=> Diphosphate + GDP-mannose (R00885, EC 2.7.7.13). Catalysed by mannose-1-phosphate guanylyltransferase: GMPPB (29925), GMPPA (29926).

[Reaction sequence 2]
(1) GDP-mannose => GDP-4-dehydro-6-deoxy-D-mannose. GDP-mannose <=> GDP-4-dehydro-6-deoxy-D-mannose + H2O (R00888, EC 4.2.1.47). Catalysed by GDPmannose 4,6-dehydratase: GMDS (2762).
(2) GDP-4-dehydro-6-deoxy-D-mannose => GDP-L-fucose. GDP-L-fucose + NADP+ <=> GDP-4-dehydro-6-deoxy-D-mannose + NADPH + H+ (R05692, EC 1.1.1.271). Catalysed by GDP-L-fucose synthase: GFUS (7264).

[Further reactions]
  D-Fructose 6-phosphate <=> D-Mannose 6-phosphate. D-Mannose 6-phosphate <=> D-Fructose 6-phosphate (R00772, EC 5.3.1.8). Catalysed by mannose-6-phosphate isomerase: MPI (4351).
  D-Fructose => D-Fructose 6-phosphate. ATP + D-Fructose <=> ADP + D-Fructose 6-phosphate (R00760, EC 2.7.1.1). Catalysed by hexokinase: HK1, HK2, HK3, HKDC1.
  D-Fructose 6-phosphate => D-Fructose 1,6-bisphosphate. ATP + D-Fructose 6-phosphate <=> ADP + D-Fructose 1,6-bisphosphate (R00756, EC 2.7.1.11). Catalysed by 6-phosphofructokinase 1: PFKL (5211), PFKM (5213), PFKP (5214).
  D-Fructose 1,6-bisphosphate => D-Fructose 6-phosphate. D-Fructose 1,6-bisphosphate + H2O <=> D-Fructose 6-phosphate + Orthophosphate (R00762, EC 3.1.3.11). Catalysed by fructose-1,6-bisphosphatase I: FBP1 (2203), FBP2 (8789).
  D-Fructose 1,6-bisphosphate <=> D-Glyceraldehyde 3-phosphate. D-Fructose 1,6-bisphosphate <=> Glycerone phosphate + D-Glyceraldehyde 3-phosphate (R01068, EC 4.1.2.13). Catalysed by fructose-bisphosphate aldolase, class I: ALDOA (226), ALDOB (229), ALDOC (230).
  D-Glyceraldehyde 3-phosphate <=> Glycerone phosphate (R01015, EC 5.3.1.1). Catalysed by triosephosphate isomerase (TIM): TPI1 (7167).
  beta-D-Fructose 2,6-bisphosphate => D-Fructose 6-phosphate. beta-D-Fructose 2,6-bisphosphate + H2O <=> D-Fructose 6-phosphate + Orthophosphate (R00763, EC 3.1.3.46). Catalysed by 6-phosphofructo-2-kinase / fructose-2,6-biphosphatase 3: PFKFB1 (5207), PFKFB2 (5208), PFKFB3 (5209), PFKFB4 (5210); fructose-2,6-bisphosphatase: TIGAR (57103).
  D-Fructose => D-Fructose 1-phosphate. ATP + D-Fructose <=> ADP + D-Fructose 1-phosphate (R00866, EC 2.7.1.3). Catalysed by ketohexokinase: KHK (3795).
  D-Fructose 1-phosphate <=> Glycerone phosphate + D-Glyceraldehyde (R02568, EC 4.1.2.13). Catalysed by fructose-bisphosphate aldolase, class I: ALDOA, ALDOB, ALDOC.
  D-Glyceraldehyde => D-Glyceraldehyde 3-phosphate. ATP + D-Glyceraldehyde <=> ADP + D-Glyceraldehyde 3-phosphate (R01059, EC 2.7.1.28). Catalysed by triose/dihydroxyacetone kinase / FAD-AMP lyase (cyclizing): TKFC (26007).
  beta-D-Fructose 2,6-bisphosphate => beta-D-Fructose 6-phosphate. beta-D-Fructose 2,6-bisphosphate + H2O <=> beta-D-Fructose 6-phosphate + Orthophosphate (R02731, EC 3.1.3.46). Catalysed by 6-phosphofructo-2-kinase / fructose-2,6-biphosphatase 3: PFKFB1, PFKFB2, PFKFB3, PFKFB4; fructose-2,6-bisphosphatase: TIGAR.
  D-Sorbitol <=> D-Fructose. D-Sorbitol + NAD+ <=> D-Fructose + NADH + H+ (R00875, EC 1.1.1.14). Catalysed by L-iditol 2-dehydrogenase: SORD (6652).
  D-Sorbitol <=> alpha-D-Glucose. D-Sorbitol + NADP+ <=> alpha-D-Glucose + NADPH + H+ (R01787, EC 1.1.1.21). Catalysed by aldehyde reductase: AKR1B1 (231), AKR1B15 (441282), AKR1B10 (57016).
  L-Fucose => L-Fucose 1-phosphate. ATP + L-Fucose <=> ADP + L-Fucose 1-phosphate (R03161, EC 2.7.1.52). Catalysed by fucokinase: FCSK (197258).
  L-Fucose 1-phosphate <=> GDP-L-fucose. GTP + L-Fucose 1-phosphate <=> Diphosphate + GDP-L-fucose (R01951, EC 2.7.7.30). Catalysed by fucose-1-phosphate guanylyltransferase: FPGT (8790).
  L-Fucose => L-Fucono-1,5-lactone. L-Fucose + NAD+ <=> L-Fucono-1,5-lactone + NADH + H+ (R08926, EC 1.1.1.122). Catalysed by D-threo-aldose 1-dehydrogenase: HSD17B14 (51171).
  L-Fuconate => 2-Dehydro-3-deoxy-L-fuconate. L-Fuconate <=> 2-Dehydro-3-deoxy-L-fuconate + H2O (R03688, EC 4.2.1.68). Catalysed by L-fuconate dehydratase: ENOSF1 (55556).
  alpha-L-Fucopyranose <=> beta-L-Fucopyranose (R10764, EC 5.1.3.29). Catalysed by L-fucose mutarotase: FUOM (282969).

[Compounds on the reference map, across all species]
D-Fructose 6-phosphate; D-Fructose; GDP-mannose; Glycerone phosphate; D-Glyceraldehyde 3-phosphate; D-Mannose; (S)-Lactate; L-Sorbose; alpha-D-Glucose; D-Mannose 6-phosphate; GDP-L-fucose; D-Fructose 1,6-bisphosphate; Mannitol; (S)-Lactaldehyde; Mannan; L-Rhamnose; D-Glyceraldehyde; D-Mannose 1-phosphate; D-Mannitol 1-phosphate; beta-D-Fructose 2,6-bisphosphate; D-Sorbitol; L-Rhamnulose; GDP-D-mannuronate; L-Fucose; D-Fructose 1-phosphate; Sorbitol 6-phosphate; L-Fuculose 1-phosphate; L-Rhamnulose 1-phosphate; GDP-4-dehydro-6-deoxy-D-mannose; Fructan; D-Allose; L-Fuconate; L-Fuculose; (Alginate)n; L-Rhamnonate; L-Rhamnofuranose; 1,4-beta-D-Mannan; Sorbose 1-phosphate; D-Allose 6-phosphate; GDP-6-deoxy-D-talose; L-Fucose 1-phosphate; L-Rhamnono-1,4-lactone; GDP-6-deoxy-D-mannose; beta-D-Fructose 2-phosphate; 2-Dehydro-3-deoxy-L-fuconate; 2-Dehydro-3-deoxy-L-rhamnonate; (beta-D-Mannuronate)n; Oligouronide with 4-deoxy-alpha-L-erythro-hex-4-enopyranuronosyl group; ADP-mannose; 2-(alpha-D-Mannosyl)-3-phosphoglycerate; 2-O-(alpha-D-Mannosyl)-D-glycerate; L-Fucono-1,5-lactone; D-Allulose 6-phosphate; 2,4-Diketo-3-deoxy-L-fuconate; beta-L-Fucopyranose

This pathway is Fructose and mannose metabolism - Homo sapiens (human).
KEGG pathway hsa00051
Class: Metabolism > Carbohydrate metabolism

[Modules complete in this genome]
  GDP-L-Fuc biosynthesis, GDP-Man => GDP-L-Fuc (M01016)
  GDP-Man biosynthesis, Man => GDP-Man (M01015)
  GDP-Man biosynthesis, Fru-6P => GDP-Man (M01000)

[Drugs]
  Epalrestat (JP18/INN); Risarestat (INN); Fidarestat (JAN/INN); Tolrestat (USAN/INN); Zopolrestat (USAN/INN); Alrestatin sodium (USAN); Lidorestat (USAN); Minalrestat (USAN/INN); Ponalrestat (USAN/INN); Zenarestat (USAN/INN); Sorbinil (USAN/INN); Ranirestat (JAN/INN); Govorestat (USAN/INN); Caficrestat (USAN/INN)

[Related pathways]
  Glycolysis / Gluconeogenesis; Galactose metabolism; Ascorbate and aldarate metabolism; N-Glycan biosynthesis; Amino sugar and nucleotide sugar metabolism; Pyruvate metabolism
